gedunin
Rattus norvegicus, Comparative Toxicogenomics Database, MeSH C106014

Effects on cell and tissue processes:
- gedunin inhibits the reaction [1-Methyl-4-phenylpyridinium results in increased negative regulation of cell population proliferation], in Dopaminergic Neurons, Cell Line (PMID 29471019)
